fatty acid alpha-oxidation I (plants) (MetaCyc pathway; reactions matched in BKMS-react)

- fatty acid alpha-dioxygenase (EC 1.13.11.92) [Arabidopsis thaliana DOX1]: Fatty acid + Oxygen <=> (2R)-2-Hydroperoxyfatty acid
   note: natural substrates
   ids: MetaCyc RXN-4121; BRENDA BR53274
- aldehyde dehydrogenase (NAD+) (EC 1.2.1.3) [Homo sapiens ALDH1A1, ALDH1B1, ALDH3A2, ALDH3B2, ALDH7A1, ALDH9A1, ALDH2; Mus musculus Aldh1a1, Aldh1a7, Aldh1b1, Aldh3a2, Aldh3b2, Aldh3b3, Aldh7a1, Aldh9a1, Aldh2; Saccharomyces cerevisiae S288C ALD2, ALD3, HFD1; Arabidopsis thaliana ALDH22A1, ALDH2B4, ALDH2B7, ALDH2C4, ALDH3F1, ALDH3H1, ALDH3I1, ALDH7B4; Bacillus subtilis subsp. subtilis str. 168 ywdH, aldX, dhaS, aldY]; long-chain-aldehyde dehydrogenase (EC 1.2.1.48) [Homo sapiens ALDH3B1, ALDH3B2; Mus musculus Aldh3b1, Aldh3b2]: octadecanal + NAD+ + H2O = octadecanoic acid + NADH
   note: natural substrates
   ids: MetaCyc RXN-4142; SABIO-RK 6803; BRENDA BS258138
- no enzyme assigned: (2R)-2-hydroperoxyfatty acid + reduced two electron carrier = (2R)-2-hydroxyfatty acid + H2O + oxidized electron carrier
   note: natural substrates, generic
   ids: MetaCyc RXN-4141
- no enzyme assigned: (2R)-2-hydroperoxyfatty acid + H+ = fatty aldehyde + CO2 + H2O
   note: natural substrates
   ids: MetaCyc RXN-4122
Gene names in square brackets are Swiss-Prot proteins with that EC number.